Source: MetaCyc pathway diagram

Processes:
1. 5-MTR-1-P => 5-(methylthio)ribulose 1-phosphate
   catalysed by: MtnA; AT2G05830
2. 5-(methylthio)ribulose 1-phosphate => 5-(methylsulfanyl)-2,3-dioxopentyl 1-phosphate + H2O
   catalysed by: dehydratase-enolase-phosphatase; MtnB
3. 5-(methylsulfanyl)-2,3-dioxopentyl 1-phosphate => H+ + 2-hydroxy-5-(methylsulfanyl)-3-oxopent-1-enyl 1-phosphate
   catalysed by: MtnC; dehydratase-enolase-phosphatase; MtnW
4. 2-hydroxy-5-(methylsulfanyl)-3-oxopent-1-enyl 1-phosphate + H2O => phosphate + 1,2-dihydroxy-5-(methylsulfanyl)pent-1-en-3-one
   catalysed by: MtnC; dehydratase-enolase-phosphatase; MtnX
5. O2 + 1,2-dihydroxy-5-(methylsulfanyl)pent-1-en-3-one => H+ + 4-(methylsulfanyl)-2-oxobutanoate + formate
   catalysed by: acireductone dioxygenase [iron(II)-requiring]; MtnD
6. met + 2-oxoglutaramate <=> 4-(methylsulfanyl)-2-oxobutanoate + gln
   catalysed by: KAT1; 2-oxo-4-methylthiobutanoate-glutamine aminotransferase; MtnE
7. 2-oxoglutaramate + H2O => ammonium + 2-oxoglutarate
   catalysed by: 2-oxoglutaramate amidase; ω-amidase NIT2 (needs or is activated by succinamate); YafV; 2-ketoglutaramate amidase; MtnU

Pathway name: S-methyl-5-thio-α-D-ribose 1-phosphate degradation I

Identifier: PWY-4361
